Target: FUZ
Organism: Homo sapiens
Identifier: Q9BT04
Protein name: Protein fuzzy homolog

Regulation collected from pathway and interaction resources:
- FOXP3 (Forkhead box protein P3) regulates transcription of FUZ [HTRIdb; PMID 20554955]
- Binding partners, no direction known: CPLANE2 [HINT, HPRD, HuRI, IntAct; PMID 33961781, 16189514, 32296183]; INTU [HINT, IntAct; PMID 33961781, 35427153, 27173435]

Intercellular roles and location: intracellular